Organism: Bos taurus (Bovine)

Member: GPI alpha-1,2-mannosyltransferase 3, gene PIGB, UniProt Q1LZA0, EC 2.4.1.-
  a 2-acyl-6-[alpha-D-mannosyl-(1->6)-2-phosphoethanolamine-alpha-D-mannosyl-(1->4)-alpha-D-glucosaminyl]-1-(1-radyl,2-acyl-sn-glycero-3-phospho)-1D-myo-inositol + a di-trans,poly-cis-dolichyl beta-D-mannosyl phosphate => a 2-acyl-6-[alpha-D-mannosyl-(1->2)-alpha-D-mannosyl-(1->6)-2-phosphoethanolamine-alpha-D-mannosyl-(1->4)-alpha-D-glucosaminyl]-1-(1-radyl,2-acyl-sn-glycero-3-phospho)-1D-myo-inositol + a di-trans,poly-cis-dolichyl phosphate + H(+) [RHEA:61004]
  a 2-acyl-6-[alpha-D-mannosyl-(1->6)-alpha-D-mannosyl-(1->4)-alpha-D-glucosaminyl]-1-(1-radyl,2-acyl-sn-glycero-3-phospho)-1D-myo-inositol + a di-trans,poly-cis-dolichyl beta-D-mannosyl phosphate => a 2-acyl-6-(alpha-D-mannosyl-(1->2)-alpha-D-mannosyl-(1->6)-alpha-D-mannosyl-(1->4)-alpha-D-glucosaminyl)-1-(1-radyl,2-acyl-sn-glycero-3-phospho)-1D-myo-inositol + a di-trans,poly-cis-dolichyl phosphate + H(+) [RHEA:61000]
  Location: Endoplasmic reticulum membrane; Multi-pass membrane protein
  Function: Alpha-1,2-mannosyltransferase that catalyzes the transfer of the third mannose, via an alpha-1,2 bond, from a dolichol-phosphate-mannose (Dol-P-Man) to a 2-acyl-6-[alpha-D-mannosyl-(1->6)-2-phosphoethanolamine-alpha-D-mannosyl-(1->4)-alpha-D-glucosaminyl]-1-(1-radyl,2-acyl-sn-glycero-3-phospho)-1D-myo-inositol intermediate to generate a 2-acyl-6-[alpha-D-mannosyl-(1->2)-alpha-D-mannosyl-(1->6)-2-phosphoethanolamine-alpha-D-mannosyl-(1->4)-alpha-D-glucosaminyl]-1-(1-radyl,2-acyl-sn-glycero-3-phospho)-1D-myo-inositol (also termed H6) and participates in the nineth step of the glycosylphosphatidylinositol-anchor biosynthesis (By similarity). May also add the third mannose to a 2-acyl-6-[alpha-D-mannosyl-(1->6)-alpha-D-mannosyl-(1->4)-alpha-D-glucosaminyl]-1-(1-radyl,2-acyl-sn-glycero-3-phospho)-1D-myo-inositol (also termed H3) intermediate generating a 2-acyl-6-(alpha-D-mannosyl-(1->2)-alpha-D-mannosyl-(1->6)-alpha-D-mannosyl-(1->4)-alpha-D-glucosaminyl)-1-(1-radyl,2-acyl-sn-glycero-3-phospho)-1D-myo-inositol (also termed H4) (By similarity).
  Evidence for the pathway: by similarity
Member: Phosphatidylinositol N-acetylglucosaminyltransferase subunit C, gene PIGC, UniProt Q3ZBX1
  Location: Endoplasmic reticulum membrane; Multi-pass membrane protein
  Function: Part of the glycosylphosphatidylinositol-N-acetylglucosaminyltransferase (GPI-GnT) complex that catalyzes the transfer of N-acetylglucosamine from UDP-N-acetylglucosamine to phosphatidylinositol and participates in the first step of GPI biosynthesis.
  Evidence for the pathway: by similarity
Member: Phosphatidylinositol N-acetylglucosaminyltransferase subunit H, gene PIGH, UniProt Q32L89
  Location: Endoplasmic reticulum membrane; Multi-pass membrane protein
  Function: Part of the glycosylphosphatidylinositol-N-acetylglucosaminyltransferase (GPI-GnT) complex that catalyzes the transfer of N-acetylglucosamine from UDP-N-acetylglucosamine to phosphatidylinositol and participates in the first step of GPI biosynthesis.
  Evidence for the pathway: by similarity
Member: GPI-anchor transamidase, gene PIGK, UniProt Q3MHZ7, EC 2.6.1.-
  a 2-acyl-6-[6-phosphoethanolamine-alpha-D-mannosyl-(1->2)-6-phosphoethanolamine-alpha-D-mannosyl-(1->6)-2-phosphoethanolamine-alpha-D-mannosyl-(1->4)-alpha-D-glucosaminyl]-1-(1-radyl,2-acyl-sn-glycero-3-phospho)-1D-myo-inositol + [protein]-C-terminal L-amino acid => [protein]-C-terminal carboxyl phosphoethanolamide-GPI(H8) + H2O [RHEA:60544]
  a 2-acyl-6-[6-phosphoethanolamine-alpha-D-mannosyl-(1->2)-alpha-D-mannosyl-(1->6)-2-phosphoethanolamine-alpha-D-mannosyl-(1->4)-alpha-D-glucosaminyl]-1-(1-radyl,2-acyl-sn-glycero-3-phospho)-1D-myo-inositol + [protein]-C-terminal L-amino acid => [protein]-C-terminal carboxyl phosphoethanolamide-GPI(H7) + H2O [RHEA:83791]
  Regulation: In the absence of proproteins substrates, exists in an inactive state with a disrupted catalytic site by an autoinhibitory loop. The binding of proprotein substrates, particularly the CSP region, to GPI-T triggers concerted conformational changes that alleviate the inhibition by the autoinhibitory loop. Meanwhile, proprotein residues near the omega- site induce the formation of a catalytic cleft for catalysis, following which the products are released and GPI-T reverts to the inactive state.
  Location: Endoplasmic reticulum membrane; Single-pass type I membrane protein
  Evidence for the pathway: by similarity
Member: N-acetylglucosaminyl-phosphatidylinositol de-N-acetylase, gene PIGL, UniProt A6QQ24, EC 3.5.1.89
  a 6-(N-acetyl-alpha-D-glucosaminyl)-1-(1,2-diacyl-sn-glycero-3-phospho)-1D-myo-inositol + H2O => a 6-(alpha-D-glucosaminyl)-1-(1,2-diacyl-sn-glycero-3-phospho)-1D-myo-inositol + acetate [RHEA:11660]
  Location: Endoplasmic reticulum membrane; Single-pass type I membrane protein
  Evidence for the pathway: by similarity
Member: GPI alpha-1,4-mannosyltransferase I, catalytic subunit, gene PIGM, UniProt Q5EA10, EC 2.4.1.-
  a 2-acyl-6-alpha-D-glucosaminyl-1-(1-radyl,2-acyl-sn-glycero-3-phospho)-1D-myo-inositol + a di-trans,poly-cis-dolichyl beta-D-mannosyl phosphate => a 2-acyl-6-(alpha-D-mannosyl-(1->4)-alpha-D-glucosaminyl)-1-(1-radyl,2-acyl-sn-glycero-3-phospho)-1D-myo-inositol + a di-trans,poly-cis-dolichyl phosphate + H(+) [RHEA:60500]
  Location: Endoplasmic reticulum membrane; Multi-pass membrane protein
  Evidence for the pathway: by similarity
Member: GPI-anchor transamidase component PIGS, gene PIGS, UniProt Q3SZL5
  Location: Endoplasmic reticulum membrane; Multi-pass membrane protein
  Function: Component of the glycosylphosphatidylinositol-anchor (GPI-anchor) transamidase (GPI-T) complex that catalyzes the formation of the linkage between a proprotein and a GPI-anchor and participates in GPI anchored protein biosynthesis.
  Evidence for the pathway: by similarity
Member: Glucosaminyl-phosphatidylinositol-acyltransferase PIGW, gene PIGW, UniProt Q1LZA4, EC 2.3.-.-
  a 6-(alpha-D-glucosaminyl)-1-(1,2-diacyl-sn-glycero-3-phospho)-1D-myo-inositol + a fatty acyl-CoA => a 2-acyl-6-alpha-D-glucosaminyl-1-(1,2-diacyl-sn-glycero-3-phospho)-1D-myo-inositol + CoA [RHEA:60496]
  a 6-(alpha-D-glucosaminyl)-1-(1,2-diacyl-sn-glycero-3-phospho)-1D-myo-inositol + hexadecanoyl-CoA => a 2-hexadecanoyl-6-alpha-D-glucosaminy-1-(1,2-diacyl-sn-glycero-3-phospho)-1D-myo-inositol + CoA [RHEA:83759]
  Location: Endoplasmic reticulum membrane; Multi-pass membrane protein
  Evidence for the pathway: by similarity
Member: Phosphatidylinositol N-acetylglucosaminyltransferase subunit Y, gene PIGY, UniProt P0C1N9
  Location: Endoplasmic reticulum membrane; Multi-pass membrane protein
  Function: Part of the glycosylphosphatidylinositol-N-acetylglucosaminyltransferase (GPI-GnT) complex that catalyzes the transfer of N-acetylglucosamine from UDP-N-acetylglucosamine to phosphatidylinositol and participates in the first step of GPI biosynthesis. May act by regulating the catalytic subunit PIGA.
  Evidence for the pathway: by similarity

Pathway: glycosylphosphatidylinositol-anchor biosynthesis (glycolipid biosynthesis) in Bos taurus (Bovine).
